Phenanthrenes
organism not stated, Comparative Toxicogenomics Database, MeSH D010616

Phenanthrenes results in decreased susceptibility to protein:
- PLAT (PMID 19911010)

Interactions in context:
- Phenanthrenes binds to and results in decreased activity of [GRIN2A protein binds to GRIN1 protein] (PMID 14718249)
- Phenanthrenes binds to and results in decreased activity of [GRIN2B protein binds to GRIN1 protein] (PMID 14718249)
- Phenanthrenes binds to and results in decreased activity of [GRIN2C protein binds to GRIN1 protein] (PMID 14718249)
- Phenanthrenes binds to and results in decreased activity of [GRIN2D protein binds to GRIN1 protein] (PMID 14718249)
- Phenanthrenes metabolite results in decreased activity of [GRIN1 protein binds to GRIN2C protein] (PMID 20858708)
- Phenanthrenes metabolite results in decreased activity of [GRIN1 protein binds to GRIN2D protein] (PMID 20858708)
- Phenanthrenes metabolite results in increased activity of [GRIN1 protein binds to GRIN2A protein] (PMID 20858708)
- Phenanthrenes metabolite results in increased activity of [GRIN1 protein binds to GRIN2B protein] (PMID 20858708)
- Phenanthrenes metabolite results in increased activity of [GRIN1 protein binds to GRIN2C protein] (PMID 20858708)
- Phenanthrenes metabolite results in increased activity of [GRIN1 protein binds to GRIN2D protein] (PMID 20858708)
- Phenanthrenes binds to and results in decreased activity of GRIN2D protein (PMID 19911010)
- Phenanthrenes inhibits the reaction [PLAT protein results in increased activity of GRIN2D protein] (PMID 19911010)
- Phenanthrenes metabolite binds to and results in decreased activity of GRIN2D protein (PMID 19684252)
